Approximate model of cooperative activation and crossbridge cycling in cardiac muscle using ordinary differential equations (CellML model, repository hnarayanan/cardiac-mechanics)

Publication: PMID 18234826

This cellML model is known to run in both PCEnv and COR. The units have been checked and they are consistent. This second version of the CellML model has been modified by Steve Niederer. The CellML model was compared with Jeremy Rice's original Matlab code taken from his web page. Changes to the CellML model include: body temperature in the Rice Matlab code is acurate to 3sf ie body temp is 310 not 310.15. Also in the Rice Matlab code derivative 12 the force integral is fixed to be zero. To fix the CellML model Steve introduced:
SEon = 1.0; To cellml model and change afterload definition to: if (SEon == 1) afterload = KSE*(SLset-Y(5)); else afterload = 0.0; end;
and changed xbmodsp = 4/3 (which is the mouse specific modification for XB cycling rates) to xbmodsp = 1 (to represent the rat model and not the mouse)
And finally Steve also reset all of the initial conditions after solving the model a coupl of times for 1000ms.
Abstract: We develop a point model of the cardiac myofilament (MF) to simulate wide variety of experimental muscle characterizations including Force-Ca relations and twitches under isometric, isosarcometric, isotonic and auxotonic conditions. Complex MF behaviors are difficult to model because spatial interactions cannot be directly implemented as ordinary differential equations (ODEs). We therefore allow phenomenological approximations with careful consideration to the relationships with the underlying biophysical mechanisms. We describe new formulations that avoid mean-field approximations found in most existing MF models. To increase the scope and applicability of the model, we include length- and temperature-dependent effects that play important roles in MF response. We have also included a representation of passive restoring forces to simulate isolated cell shortening protocols. Possessing both computational efficiency and the ability to simulate a wide variety of muscle responses, the MF representation is well-suited for coupling to existing cardiac cell models of electrophysiology and Ca-handling mechanisms. To illustrate this suitability, the MF model is coupled to the Chicago rabbit cardiomyocyte model. The combined model generates realistic appearing action potentials, intracellular Ca transients, and cell shortening signals. The combined model also demonstrates that the feedback effects of force on Ca binding to troponin can modify the cystolic Ca transient.
Note that the current CellMl model describes the rat model of myofilamentcontraction. One of the goals of the published work by Rice et al. was to develop a model of the myofilaments which could be coupled to existing models of cardiac electrophysiology and Ca-handling mechanisms. Similarly, it is our intention to be able to couple the CellML model of myofilament contration with cardiac models of electrophysiology and calcium change. To achieve this we will first have to modify the rat myofilament model to convert it to a rabbit myofilament model. This can be achieved by decreasing the transition rates in the crossbridge cycle by a factor of 5 to simulate the changes in myosin isoforms (rat is predominately V1 while rabbit is V3) and species-based changes in rate. We can then couple the model to the Chicago rabbit ventricular myocyte model by using the cytosolic Ca concentration ([Ca]c) from the Chicago model as the input to the myofilament model. Other minor modifications are also required, as described in the paper below:
Approximate model of cooperative activation and crossbridge cycling in cardiac muscle using ordinary differential equations, John Jeremy Rice, Fei Wang, Donald M. Bers and Pieter P. de Tombe, 2008, Biophysical Journal . (A PDF version of the article is available to journal subscribers on the Biophysical Journal website.) PubMed ID: 18234826

Component sarcomere_geometry
  sovr_ze = {len_thick / 2 if len_thick / 2 < SL / 2; otherwise SL / 2}
  sovr_cle = {SL / 2 - (SL - len_thin) if SL / 2 - (SL - len_thin) > len_hbare / 2; otherwise len_hbare / 2}
  len_sovr = sovr_ze - sovr_cle
  SOVFThick = len_sovr * 2 / (len_thick - len_hbare)
  SOVFThin = len_sovr / len_thin
Component Ca_binding_to_troponin_to_thin_filament_regulation
  values: TRPNCaL = 0.014773, TRPNCaH = 0.130661, Qkon = 1.5, Qkoff = 1.3, Qkn_p = 1.6, Qkp_n = 1.6, kon = 0.05 second order rate constant, koffL = 0.25 first order rate constant, koffH = 0.025 first order rate constant, perm50 = 0.5, nperm = 15, kn_p = 0.5 first order rate constant, kp_n = 0.05 first order rate constant, koffmod = 1
  konT = kon * Qkon^((TmpC - 37) / 10)
  koffLT = koffL * koffmod * Qkoff^((TmpC - 37) / 10)
  koffHT = koffH * koffmod * Qkoff^((TmpC - 37) / 10)
  kn_pT = kn_p * permtot * Qkn_p^((TmpC - 37) / 10)
  kp_nT = kp_n * inprmt * Qkp_n^((TmpC - 37) / 10)
  permtot = sqrt(abs(1 / (1 + (perm50 / Tropreg)^nperm)))
  inprmt = {1 / permtot if 1 / permtot < 100; otherwise 100}
  d(TRPNCaL)/dtime = dTRPNCaL
  dTRPNCaL = konT * Cai * (1 - TRPNCaL) - koffLT * TRPNCaL
  d(TRPNCaH)/dtime = dTRPNCaH
  dTRPNCaH = konT * Cai * (1 - TRPNCaH) - koffHT * TRPNCaH
  Tropreg = (1 - SOVFThin) * TRPNCaL + SOVFThin * TRPNCaH
Component thin_filament_regulation_and_crossbridge_cycling_rates
  values: fapp = 0.5 first order rate constant, gapp = 0.07 first order rate constant, hf = 2 first order rate constant, hb = 0.4 first order rate constant, gxb = 0.07 first order rate constant, gslmod = 6, hfmdc = 5, hbmdc = 0, sigmap = 8, sigman = 1, xbmodsp = 1, Qfapp = 6.25, Qgapp = 2.5, Qhf = 6.25, Qhb = 6.25, Qgxb = 6.25
  fappT = fapp * xbmodsp * Qfapp^((TmpC - 37) / 10)
  gapslmd = 1 + (1 - SOVFThick) * gslmod
  gappT = gapp * gapslmd * xbmodsp * Qgapp^((TmpC - 37) / 10)
  hfmd = exp((-xXBprer) / abs(xXBprer) * hfmdc * (xXBprer / x_0)^2)
  hbmd = exp((xXBpostr - x_0) / abs(xXBpostr - x_0) * hbmdc * ((xXBpostr - x_0) / x_0)^2)
  hfT = hf * hfmd * xbmodsp * Qhf^((TmpC - 37) / 10)
  hbT = hb * hbmd * xbmodsp * Qhb^((TmpC - 37) / 10)
  gxbmd = {exp(sigmap * ((x_0 - xXBpostr) / x_0)^2) if xXBpostr < x_0; otherwise exp(sigman * ((xXBpostr - x_0) / x_0)^2)}
  gxbT = gxb * gxbmd * xbmodsp * Qgxb^((TmpC - 37) / 10)
Component regulation_and_crossbridge_cycling_state_equations
  values: XBpostr = 1.81018e-06, XBprer = 3.0495e-07, N_NoXB = 1, P_NoXB = 4.07437e-08, N = 0.999998
  d(N_NoXB)/dtime = kp_nT * P_NoXB - kn_pT * N_NoXB
  d(P_NoXB)/dtime = kn_pT * N_NoXB - kp_nT * P_NoXB
  d(N)/dtime = kp_nT * P - kn_pT * N
  d(XBprer)/dtime = dXBprer
  dXBprer = fappT * P + hbT * XBpostr - (gappT * XBprer + hfT * XBprer)
  d(XBpostr)/dtime = dXBpostr
  dXBpostr = hfT * XBprer - (hbT * XBpostr + gxbT * XBpostr)
  P = 1 - N - XBprer - XBpostr
Component mean_strain_of_strongly_bound_states
  values: xXBpostr = 0.00700005 micrometre, xXBprer = 3.41213e-08 micrometre, xPsi = 2
  d(xXBprer)/dtime = dxXBprer
  dxXBprer = dSL / 2 + xPsi / dutyprer * (fappT * (-xXBprer) + hbT * (xXBpostr - (x_0 + xXBprer)))
  d(xXBpostr)/dtime = dxXBpostr
  dxXBpostr = dSL / 2 + xPsi / dutypostr * hfT * (xXBprer + x_0 - xXBpostr)
  dutyprer = (hbT * fappT + gxbT * fappT) / (fappT * hfT + gxbT * hfT + gxbT * gappT + hbT * fappT + hbT * gappT + gxbT * fappT)
  dutypostr = fappT * hfT / (fappT * hfT + gxbT * hfT + gxbT * gappT + hbT * fappT + hbT * gappT + gxbT * fappT)
Component normalised_active_and_passive_force
  values: SL = 1.9 micrometre, SLmin = 1.4 micrometre, SLmax = 2.4 micrometre, kxb = 120 millinewton per millimetre2, intf = -4.51135e-06 unit normalised force millisecond, SL_c = 2.25 micrometre, SLrest = 1.85 micrometre, SLset = 1.9 micrometre, PCon_t = 0.002 unit normalised force, PExp_t = 10 per micrometre, PCon_c = 0.02 unit normalised force, PExp_c = 70 per micrometre, massf = 50 unit normalised force millisecond2 per micrometre, visc = 3 unit normalised force millisecond per micrometre, KSE = 1 unit normalised force per micrometre, SEon = 1
  SSXBprer = (hb * fapp + gxb * fapp) / (fapp * hf + gxb * hf + gxb * gapp + hb * fapp + hb * gapp + gxb * fapp)
  SSXBpostr = fapp * hf / (fapp * hf + gxb * hf + gxb * gapp + hb * fapp + hb * gapp + gxb * fapp)
  Fnordv = kxb * x_0 * SSXBpostr
  force = kxb * SOVFThick * (xXBpostr * XBpostr + xXBprer * XBprer)
  active = 1 * force / Fnordv
  ppforce_t = (SL - SLrest) / abs(SL - SLrest) * PCon_t * (exp(PExp_t * abs(SL - SLrest)) - 1)
  ppforce_c = {PCon_c * (exp(PExp_c * abs(SL - SL_c)) - 1) if SL > SL_c; otherwise 0}
  ppforce = ppforce_t + ppforce_c
  preload = abs(SLset - SLrest) / (SLset - SLrest) * PCon_t * (exp(PExp_t * abs(SLset - SLrest)) - 1)
  afterload = {KSE * (SLset - SL) if SEon = 1; otherwise 0}
  d(SL)/dtime = dSL
  dSL = {(intf + (SLset - SL) * visc) / massf if SL <= SLmax and SL > SLmin; otherwise 0}
  d(intf)/dtime = preload + afterload - (ppforce + active)
Component calculation_of_micromolar_per_millisecondes_of_Ca_for_apparent_Ca_binding
  values: kxb = 120 millinewton per millimetre2, Trop_conc = 70 micromolar
  FrSBXB = (XBpostr + XBprer) / (SSXBpostr + SSXBprer)
  dFrSBXB = (dXBpostr + dXBprer) / (SSXBpostr + SSXBprer)
  dsovr_ze = {(-0.5) * dSL if SL < len_thick; otherwise 0}
  dsovr_cle = {(-0.5) * dSL if 2 * len_thin - SL > len_hbare; otherwise 0}
  dlen_sovr = dsovr_ze - dsovr_cle
  dSOVFThin = dlen_sovr / len_thin
  dSOVFThick = 2 * dlen_sovr / (len_thick - len_hbare)
  TropTot = Trop_conc * ((1 - SOVFThin) * TRPNCaL + SOVFThin * (FrSBXB * TRPNCaH + (1 - FrSBXB) * TRPNCaL))
  dTropTot = Trop_conc * ((-dSOVFThin) * TRPNCaL + (1 - SOVFThin) * dTRPNCaL + dSOVFThin * (FrSBXB * TRPNCaH + (1 - FrSBXB) * TRPNCaL) + SOVFThin * (dFrSBXB * TRPNCaH + FrSBXB * dTRPNCaH + (1 - FrSBXB) * dTRPNCaL - dFrSBXB * TRPNCaL))
  dforce = kxb * dSOVFThick * (xXBpostr * XBpostr + xXBprer * XBprer) + kxb * SOVFThick * (dxXBpostr * XBpostr + xXBpostr * dXBpostr + dxXBprer * XBprer + xXBprer * dXBprer)
Component equation_for_simulated_calcium_transient
  values: tau1 = 20 millisecond, tau2 = 110 millisecond, start_time = 5 millisecond, Ca_amplitude = 1.45 micromolar, Ca_diastolic = 0.09 micromolar
  beta = (tau1 / tau2)^((-1) / (tau1 / tau2 - 1)) - (tau1 / tau2)^((-1) / (1 - tau2 / tau1))
  Cai = {(Ca_amplitude - Ca_diastolic) / beta * (exp((-(time - start_time)) / tau1) - exp((-(time - start_time)) / tau2)) + Ca_diastolic if time > start_time; otherwise Ca_diastolic}
Component model_parameters
  values: len_thin = 1.2 micrometre, len_thick = 1.65 micrometre, len_hbare = 0.1 micrometre, TmpC = 24 celsius, x_0 = 0.007 micrometre